Pathway figure: Schematic presentation of the Nrf-2/ARE pathway
Paper: Thioredoxin and Cancer: A Role for Thioredoxin in all States of Tumor Oxygenation. Therese Christina Karlenius, et al. Cancers (Basel). 2010 Jun;2(2):209-232. PMC3835076, F1
Text mining of the figure suggests these Mus musculus genes: Hif1a, Maf, 106821731

Caption: (a) Schematic presentation of the Nrf-2/ARE pathway. In response to oxidative stress ROS causes nuclear translocation of Nrf-2, which then forms a heterodimer with a small Maf protein. This complex then interacts with the ARE element and induces transcription of its target antioxidant genes. (b) Schematic presentation of the HIF-1/HRE pathway. Under normoxia HIF-1α is rapidly degraded in the cytosol. In response to hypoxia HIF-1α becomes stabilized, translocates to the nucleus where it dimerizes with HIF-1β and then binds to the HRE element and induces transcription of its target genes.
